One subsystem of iEC1368_DH5a, a genome-scale metabolic model of Escherichia coli DH5[alpha]: 4 reactions and 4 genes.
The model file names no subsystems; reactions are grouped by the subsystem or pathway that their identifiers have in BiGG, VMH, KEGG or MetaCyc, so a group may be only a fragment of its pathway.

1. Glycolate dehydrogenase (NAD), EC 1.1.1.79, 1.1.1.26, 1.1.1.29
   Glyoxylate + H+ + NADH → Glycolate + NAD+  (cytosol)
   Genes: GhrB or GhrA

2. Glycolate dehydrogenase (NADP), EC 1.1.1.79
   Glyoxylate + H+ + NADPH → Glycolate + NADP+  (cytosol)
   Genes: GhrA or GhrB

3. Glyoxalate carboligase, EC 4.1.1.47
   2 Glyoxylate + H+ → 2-Hydroxy-3-oxopropanoate + CO2  (cytosol)
   Genes: Gcl

4. Glycerate kinase, EC 2.7.1.31
   ATP + (R)-Glycerate → 3-Phospho-D-glycerate + ADP + H+  (cytosol)
   Genes: GlxK

Genes: GhrB, GhrA, Gcl, GlxK

Subsystem: Glyoxylate Metabolism